The α-Latrotoxin (Latrotoxin) Family (TC 1.C.63)
================================================

Transporter Classification Database family. Class 1: Channels/Pores; subclass 1.C: Pore-Forming Toxins (Proteins and Peptides). Superfamily: Ankyrin Repeat Domain-containing (Ank) Superfamily.

The α-latrotoxin (αLTX) is a neurotoxin with 21 ANK repeats (residues 490-1199) from the venom of the black widow spider. It forms tetrameric cation selective pores in black lipid membranes with a subunit molecular weight of about 120 kDa. It binds to three distinct receptors in presynaptic plasma membranes of nerve terminals, activating synaptic vesicle exocytosis, probably due to Ca2+ influx and ATP depletion. The receptors are (1) a protein tyrosyl kinase, (2) a 1 TMS cell adhesion protein, and (3) a G-protein coupled receptor (Krasnoperov et al., 2002a,b). It is possible but not established that channel formation alone elicits the biological response. The α-latrotoxin precursor is 1401 aas long and has an N-terminal signal sequence. It may be processed both at its N- and C-termini. It shows extensive regions of sequence similarity to members of the Trp-CC family (TC #1.A.4) (25% identity between residues 628-1159 of Latrotoxin and residues 65-602 in ANKTM1 of Mus musculus (TC #1.A.4.6.1). Binding of the N terminus of alpha-LTX to one of its specific receptors may either trigger intracellular signaling cascades, resulting in phospholipase C-mediated mobilization of presynaptic Ca2 stores, or lead to the formation of tetrameric pore complexes, allowing extracellular Ca2+ to enter the presynaptic terminal. Alpha-LTX-triggered exocytosis and fulminant transmitter release at autonomic synapses may then provoke a clinical syndrome referred to as ''latrodectism'', characterized by local and incapacitating pain, diaphoresis, muscle fasciculation, tremors and anxiety (Luch 2010). It affects the mitochondrial membrane potential and the proton gradient across synaptic vesicles of nerve terminals (Tarasenko et al. 2008).